Pyruvate metabolism in an organism that the file does not name
Subsystem of Published model iCB925, a genome-scale metabolic model of an organism that the file does not name. It holds 7 reactions and 17 genes.
The model file names no subsystems; reactions are grouped by the subsystem or pathway that their identifiers have in BiGG, VMH, KEGG or MetaCyc, so a group may be only a fragment of its pathway.

1. Acetaldehyde dehydrogenase (acetylating), EC 1.2.1.10
   acald + coa + nad <-> accoa + h + nadh  (cytoplasm)
   Genes: Cbei_0305 or Cbei_1722 or Cbei_2181

2. Alcohol dehydrogenase (L-lactaldehyde), EC 1.1.1.21, 1.1.1.6, 1.1.1.78
   lald-L + nad -> h + mthgxl + nadh  (cytoplasm)
   Genes: Cbei_1464

3. D-Lactaldehyde NAD+ oxidoreductase (glutathione-formylating)
   gthrd + lald-D + nad <-> h + lgt-S + nadh  (cytoplasm)
   Genes: Cbei_1464

4. Lactaldehyde dehydrogenase, mitochondrial, EC 1.2.1.23, 1.2.1.3
   h2o + lald-D + nad -> 2 h + lac-D + nadh  (cytoplasm)
   Genes: Cbei_0729 or Cbei_4936 or Cbei_2282 or Cbei_0727

5. D-lactate dehydrogenase, EC 1.1.1.28
   lac-D + nad <-> h + nadh + pyr  (cytoplasm)
   Genes: Cbei_1506

6. Pyruvate formate lyase, EC 2.3.1.54
   coa + pyr -> accoa + for  (cytoplasm)
   Genes: Cbei_1011 or Cbei_4061 or Cbei_1009 or Cbei_0705 or Cbei_0315

7. POR4
   coa + fdxox + pyr -> accoa + co2 + fdxrd + h  (cytoplasm)
   Genes: Cbei_1853 or Cbei_4318 or Cbei_1458

Genes: Cbei_0305, Cbei_1722, Cbei_2181, Cbei_1464, Cbei_0729, Cbei_4936, Cbei_2282, Cbei_0727, Cbei_1506, Cbei_1011, Cbei_4061, Cbei_1009, Cbei_0705, Cbei_0315, Cbei_1853, Cbei_4318, Cbei_1458